Reaction: H2O + Lys-Phe-Glu <-> Lysine + Phe-Glu (SABIO-RK)

Lactococcus lactis subsp. cremoris: membrane alanyl aminopeptidase (EC 3.4.11.2), pepN (P0C2T8). Source: A study of the substrate specificity of aminopeptidase N from Lactococcus lactis subsp. cremoris Wg2 (PMID 8579823).
  - H2O + Lys-Phe-Glu => Phe-Glu + Lysine; recombinant; pH 7.2, 36 °C; concentration(Lys-Phe-Glu) 0 to 0.001 M, concentration(unknown compound) 6.667e-09 katal l^-1, Km(Lys-Phe-Glu) 0.00727 M